CCNB2
Type: protein
Organism: Homo sapiens
Identifier: O95067
Protein name: G2/mitotic-specific cyclin-B2

Curated causal relations that act on it:
NFY (complex: NFYA, NFYB, NFYC) increases the expression of CCNB2 by transcriptional regulation (indirect).
  Evidence (PMID 10086339; Homo sapiens): In this study, we analysed the mechanisms leading to activation of the cyclin b2 ccaat boxes: a combination of (i) genomic footprinting, (ii) transfections with single, double and triple mutants, (iii) emsas with nuclear extracts, antibodies and nf-y recombinant proteins and (iv) transfections with an nf-ya dominant negative mutant established the positive role of the three ccaat sequences and proved that nf-y plays a crucial role in their activation.